Hspb8 (MGI:MGI:2135756)
GO-CAM causal activity model. Organism: Mus musculus.

Annotated activities:
- Hspb8 has protein binding; input Bag3 [PMID 11591653, PMID 20060297]